Pathway: L-tryptophan degradation via kynurenine pathway
Organism: Vanderwaltozyma polyspora (strain ATCC 22028 / DSM 70294 / BCRC 21397 / CBS 2163 / NBRC 10782 / NRRL Y-8283 / UCD 57-17) (Kluyveromyces polysporus)

Class: Amino-acid degradation

Sub-pathway: L-kynurenine from L-tryptophan
Step 2 of 2: Kynurenine formamidase, gene BNA7, UniProt A7TJ85, EC 3.5.1.9
  N-formyl-L-kynurenine + H2O = L-kynurenine + formate + H(+) [RHEA:13009]
  Function: Catalyzes the hydrolysis of N-formyl-L-kynurenine to L-kynurenine, the second step in the kynurenine pathway of tryptophan degradation. Kynurenine may be further oxidized to nicotinic acid, NAD(H) and NADP(H). Required for elimination of toxic metabolites.
  Evidence for the pathway: by sequence model
